Equation: L-phenylalanine = (3R)-beta-phenylalanine
Left side:
- L-phenylalanine [L-phenylalanine zwitterion]: CHEBI:58095; formula C9H11NO2, charge 0; SMILES [NH3+][C@@H](Cc1ccccc1)C(=O)[O-]
Right side:
- (3R)-beta-phenylalanine [(R)-3-ammonio-3-phenylpropanoate]: CHEBI:67158; formula C9H11NO2, charge 0; SMILES [NH3+][C@H](CC(=O)[O-])c1ccccc1
Reaction SMILES (left to right): [NH3+][C@@H](CC1=CC=CC=C1)C(=O)[O-]>>[NH3+][C@H](CC(=O)[O-])C1=CC=CC=C1
Status: approved, chemically balanced.

Enzymes curated in Swiss-Prot (3 proteins, 3 organisms):
- Taxus canadensis (Canadian yew): pam (Q6GZ04; physiological direction left-to-right; experimental; PMID:21361343)
- Taxus chinensis (Chinese yew) (Taxus wallichiana var. chinensis): PAM (Q68G84; physiological direction left-to-right; experimental; PMID:15878763, PMID:22113970, PMID:37897038, PMID:38271490)
- Talaromyces islandicus (Penicillium islandicum): cctP1 (P9WEN6; curator inference; PMID:33736433)

Literature: PMID:21361343

Enzyme classification: EC 5.4.3.10, phenylalanine aminomutase (L-beta-phenylalanine forming)
Cross-references: MetaCyc RXN-13484; KEGG R10286
Rhea entry RHEA:34395.
